EC 1.3.99.40: carotenoid chi-ring synthase (BRENDA)
Synonyms: crtU, cruE
MetaCyc pathways: okenone biosynthesis; synechoxanthin biosynthesis
KEGG pathways: Biosynthesis of secondary metabolites; Carotenoid biosynthesis

Vogl, K.; Bryant, D. Biosynthesis of the biomarker okenone chi-ring formation (2012), Geobiology, 10, 205-215 .
Organisms: Candidatus Thiodictyon syntrophicum, Candidatus Thiodictyon syntrophicum Cad16
Protein: crtU (G3G009) [Candidatus Thiodictyon syntrophicum, Candidatus Thiodictyon syntrophicum Cad16]
Substrates and products: carotene with beta-end group + 2 acceptor -> carotene with chi-end group + 2 reduced acceptor [Candidatus Thiodictyon syntrophicum, Candidatus Thiodictyon syntrophicum Cad16]
Function: physiological function (in Thiodictyon sp., lycopene cyclase CrtY produces gamma-carotene as the only product. gamma-Carotene desaturase methyltransferase CrtU produces carotenoids with chi-rings which are further transformed to final product okenone) [Candidatus Thiodictyon syntrophicum]

Graham, J.; Bryant, D. The biosynthetic pathway for synechoxanthin, an aromatic carotenoid synthesized by the euryhaline, unicellular cyanobacterium Synechococcus sp. strain PCC 7002 (2008), J. Bacteriol., 190, 7966-7974 .
Organisms: Synechococcus sp. PCC 7002
Protein: A5A547
Natural substrates and products: beta,chi-carotene + 2 acceptor -> renierapurpurin + 2 reduced acceptor; beta-carotene + 2 acceptor -> beta,chi-carotene + 2 reduced acceptor
Function: physiological function (a gene disruption mutant does not produce detectable synechoxanthin, but has otherwise essentially normal carotenoid contents. Growth rate under standard conditions is identical to wild-type)
Names used: crtU; cruE